Possible reaction pathway
Enantioselective synthesis of N-alkylindoles enabled by nickel-catalyzed C-C coupling. Lun Li, et al. Nat Commun. 2022;13:6861. PMC9652415, F8

The selective oxidative addition is proposed to be both the turnover-determining step and the enantio-determining step. [N] = N-indolyl; TS = transition state.
